DDB1: innate immunity interactions
Curated in InnateDB. Organism: Homo sapiens.

DDB1 interacts with NEDD8 (physical association). affinity chromatography technology, PMID 16964240; affinity chromatography technology, PMID 18274552; affinity chromatography technology, PMID 21145461; affinity chromatography technology, PMID 16503656; affinity chromatography technology, PMID 18247557; anti tag coimmunoprecipitation, epithelial cell, embryonic kidney cell line, PMID 21145461
DDB1 interacts with STAT1 (physical association). pull down, epithelial cell, embryonic kidney cell line, PMID 21988832; affinity chromatography technology, PMID 21988832